Organism: Homo sapiens

Regulation collected from pathway and interaction resources:
LY96 (Lymphocyte antigen 96) activates [this gene product] [BioGRID, CellCall, Cui2007, DIP, HINT, HPMR, HPRD, InnateDB, IntAct, KEGG, Lit-BM-17, Macrophage, SPIKE, Wang; PMID 10359581, 11976338, 19060881, 19252480, 22474354, 22532668, 11160242, 11435474, 11593030, 12960171, 15557191, 15694388, 15728506, 16272300, 17803912, 20547845, 22433852, 23055527, 15175334, 14607928, 17056597, 24097189, 17535871]
[this gene product] ([this gene product]) activates [this gene product] [HINT, InnateDB, IntAct, SIGNOR; PMID 19252480, 22139835, 22474354, 23055527, 23059983, 23155421, 31319868, 22664090, 24352680]
HMGB1 (High mobility group protein B1) activates [this gene product] [CellTalkDB, Cellinker, HINT, HPRD, IntAct, KEGG, Reactome, SIGNOR; PMID 20348922, 23519706, 20067962, 20547845, 16267105]
CD14 (Monocyte differentiation antigen CD14) activates [this gene product] [CellTalkDB, Cui2007, HPRD, InnateDB, KEGG, Macrophage, Reactome, SPIKE, Wang; PMID 32196115, 12196527, 11745332, 17535871]
IRAK4 (Interleukin-1 receptor-associated kinase 4) acts on [this gene product] [CellTalkDB, HINT, InnateDB, Macrophage, Reactome; PMID 32196115, 21220427, 21829704, 17635639]
BGN (Biglycan) acts on [this gene product] [CellTalkDB, Cellinker, EMBRACE, Fantom5, ICELLNET, Ramilowski2015, STRING, Wang, connectomeDB2020, iTALK; PMID 24480070, 16025156, 23350913]
DCN (Decorin) acts on [this gene product] [Cellinker, ICELLNET, InnateDB, connectomeDB2020; PMID 23350913, 22087031]
DEFB4B (Defensin beta 4A) acts on [this gene product] [CellTalkDB, Fantom5, HPRD, ICELLNET, Ramilowski2015, connectomeDB2020, iTALK; PMID 12411706, 19735472]
FGA (Fibrinogen alpha chain) acts on [this gene product] [CellTalkDB, Reactome, connectomeDB2020; PMID 32196115, 24661950]
FGB (Fibrinogen beta chain) acts on [this gene product] [CellTalkDB, Reactome, connectomeDB2020; PMID 32196115, 24661950]
FGG (Fibrinogen gamma chain) acts on [this gene product] [CellTalkDB, Reactome, connectomeDB2020; PMID 32196115, 24661950]
HSP90B1 (Endoplasmin) acts on [this gene product] [CellTalkDB, Fantom5, HPRD, InnateDB, iTALK; PMID 11912201, 11584270]
IRAK1 (Interleukin-1 receptor-associated kinase 1) activates [this gene product] [Cui2007, HPRD, InnateDB, Macrophage, PhosphoPoint, Wang; PMID 9625770, 17635639]
RNF216 (E3 ubiquitin-protein ligase RNF216) inhibits [this gene product] [BioGRID, HPRD, InnateDB, SIGNOR; PMID 29740218, 15107846]
S100A8 (Protein S100-A8) inhibits [this gene product] [CellTalkDB, EMBRACE, Fantom5, ICELLNET, Ramilowski2015, Reactome, SIGNOR, connectomeDB2020, iTALK, talklr; PMID 17767165, 28137827]
S100A9 (Protein S100-A9) activates [this gene product] [CellTalkDB, Fantom5, ICELLNET, Ramilowski2015, Reactome, SIGNOR, connectomeDB2020, iTALK, talklr; PMID 17767165, 28137827]
SFTPD (Pulmonary surfactant-associated protein D) acts on [this gene product] [CellTalkDB, Fantom5, InnateDB, STRING, iTALK; PMID 16834340, 18990700]
SPI1 (Transcription factor PU.1) acts on [this gene product] [SPIKE; PMID 10734131, 17623651]
SRC (Proto-oncogene tyrosine-protein kinase Src) activates [this gene product] [InnateDB, SIGNOR; PMID 20379791, 21712022]
SYK (Tyrosine-protein kinase SYK) acts on [this gene product] [HINT, HPRD, InnateDB, PhosphoPoint; PMID 14699155, 17228323]
ANGPTL2 (Angiopoietin-related protein 2) acts on [this gene product] [CellChatDB, Cellinker; PMID 24478758]
APOB (Apolipoprotein B-100) acts on [this gene product] [CellTalkDB, Reactome; PMID 32196115]
BTK (Tyrosine-protein kinase BTK) acts on [this gene product] [HPRD, InnateDB, PhosphoPoint, SPIKE; PMID 12724322]
CCN1 (CCN family member 1) acts on [this gene product] [CellTalkDB; PMID 32144270]
CD36 (Platelet glycoprotein 4) acts on [this gene product] [InnateDB, Reactome; PMID 20037584]
CXCL10 (C-X-C motif chemokine 10) acts on [this gene product] [Cellinker; PMID 21595283]
FGA+FGB+FGG complex acts on [this gene product] [ICELLNET; PMID 24661950]
HP (Haptoglobin) acts on [this gene product] [CellTalkDB; PMID 31076532]
HSPA1A (Heat shock 70 kDa protein 1A) acts on [this gene product] [CellTalkDB, Fantom5, iTALK; PMID 22528050]
HSPA4 (Heat shock 70 kDa protein 4) acts on [this gene product] [CellTalkDB; PMID 27925208]
IRAK2 (Interleukin-1 receptor-associated kinase-like 2) acts on [this gene product] [HPRD, PhosphoPoint; PMID 9625770]
MYC (Myc proto-oncogene protein) inhibits [this gene product] [SPIKE; PMID 17093053]
PRG4 (Proteoglycan 4) acts on [this gene product] [ICELLNET, connectomeDB2020; PMID 26643105]
PRKD1 (Serine/threonine-protein kinase D1) acts on [this gene product] [PhosphoSite, iPTMnet; PMID 20557879]
RETN (Resistin) acts on [this gene product] [CellChatDB, Cellinker; PMID 30809105]
RIPK2 (Receptor-interacting serine/threonine-protein kinase 2) acts on [this gene product] [HPRD, InnateDB, PhosphoPoint; PMID 15691841]
S100A1 (Protein S100-A1) acts on [this gene product] [CellTalkDB, Reactome; PMID 24833748]
S100A12 (Protein S100-A12) acts on [this gene product] [CellTalkDB; PMID 23611140]
TLR1 (Toll-like receptor 1) inhibits [this gene product] [HPRD, InnateDB, Wang; PMID 11932926]
ZG16B (Pancreatic adenocarcinoma up-regulated factor) acts on [this gene product] [CellTalkDB, Cellinker, Fantom5, ICELLNET, Ramilowski2015, connectomeDB2020, iTALK, talklr; PMID 20802527]
Signalling regulators without a cited paper, each activates [this gene product]: EIF2AK2 [Cui2007, Wang]; IFNG, IL21, IL6, SOCS1 [Wang]
Signalling regulators without a cited paper, each acts on [this gene product]: RPS27A, UBA52, UBB, UBC [Reactome]
Signalling regulators without a cited paper, each inhibits [this gene product]: TLR2, VIP [Wang]
SPI1 (Transcription factor PU.1) induces transcription of [this gene product] [ARACNe-GTEx, DoRothEA-A, ExTRI, GEREDB, PAZAR, RegNetwork, TFactS, TFe, TRED, TRRUST, DoRothEA confidence A; PMID 10734131, 11780066, 16093364, 16424218, 16785240, 17495427, 18485892, 20956019, 24155397]
AR (Androgen receptor) regulates transcription of [this gene product] [HTRIdb; PMID 20610535]
ATF3 (Cyclic AMP-dependent transcription factor ATF-3) represses transcription of [this gene product] [ExTRI, NTNU.Curated; PMID 16688168]
CDX2 (Homeobox protein CDX-2) induces transcription of [this gene product] [ExTRI, NTNU.Curated; PMID 21862578]
CEBPD (CCAAT/enhancer-binding protein delta) induces transcription of [this gene product] [ExTRI, NTNU.Curated; PMID 23575666]
FOXO1 (Forkhead box protein O1) induces transcription of [this gene product] [ExTRI, NTNU.Curated; PMID 21045807]
HIF1A (Hypoxia-inducible factor 1-alpha) induces transcription of [this gene product] [ExTRI, NTNU.Curated, TFe, DoRothEA confidence A; PMID 20002786]
IRF3 (Interferon regulatory factor 3) induces transcription of [this gene product] [TRRUST, DoRothEA confidence D; PMID 22208359]
IRF4 (Interferon regulatory factor 4) induces transcription of [this gene product] [ExTRI, NTNU.Curated; PMID 16093364]
IRF8 (Interferon regulatory factor 8) induces transcription of [this gene product] [ARACNe-GTEx, HOCOMOCO, TRRUST, DoRothEA confidence B; PMID 10734131]
NR1D1 (Nuclear receptor subfamily 1 group D member 1) represses transcription of [this gene product] [ExTRI, GOA, HTRI, HTRIdb, NTNU.Curated, DoRothEA confidence D; PMID 18511497]
NR1H3 (Oxysterols receptor LXR-alpha) induces transcription of [this gene product] [ExTRI, NTNU.Curated; PMID 17540978]
SP1 (Transcription factor Sp1) induces transcription of [this gene product] [ExTRI, NTNU.Curated; PMID 17233566]
STAT6 (Signal transducer and activator of transcription 6) represses transcription of [this gene product] [ExTRI, TRRUST, DoRothEA confidence D; PMID 16433852]
ZNF160 (Zinc finger protein 160) represses transcription of [this gene product] [TRRUST, DoRothEA confidence D; PMID 19846881]
hsa-miR-140 targets the mRNA of [this gene product] [miRTarBase; PMID 31769066, 32073611, 33122931]
hsa-miR-885-3p targets the mRNA of [this gene product] [miRTarBase; PMID 31763742, 35156897]
hsa-let-7b-5p targets the mRNA of [this gene product] [miRTarBase; PMID 23437218]
hsa-let-7i targets the mRNA of [this gene product] [miRTarBase, miRecords; PMID 17660297]
hsa-miR-1178-3p targets the mRNA of [this gene product] [miRTarBase; PMID 32059341]
hsa-miR-145 targets the mRNA of [this gene product] [miRTarBase; PMID 35722425]
hsa-miR-145-3p targets the mRNA of [this gene product] [miRTarBase; PMID 32801865]
hsa-miR-146;hsa-miR-146a targets the mRNA of [this gene product] [miRTarBase; PMID 21329689]
hsa-miR-146a-3p targets the mRNA of [this gene product] [miRTarBase; PMID 32176822]
hsa-miR-146b-5p targets the mRNA of [this gene product] [miRTarBase; PMID 23798430]
hsa-miR-16 targets the mRNA of [this gene product] [miRTarBase; PMID 34854364]
hsa-miR-216a-5p targets the mRNA of [this gene product] [miRTarBase; PMID 32019561]
hsa-miR-23b-5p targets the mRNA of [this gene product] [miRTarBase; PMID 34110366]
hsa-miR-26b-5p targets the mRNA of [this gene product] [miRTarBase; PMID 26222045]
hsa-miR-329-3p targets the mRNA of [this gene product] [miRTarBase; PMID 33262815]
hsa-miR-4268 targets the mRNA of [this gene product] [miRTarBase; PMID 34120606]
hsa-miR-4512 targets the mRNA of [this gene product] [miRTarBase; PMID 34721432]
hsa-miR-485-3p targets the mRNA of [this gene product] [miRTarBase; PMID 34103911]
hsa-miR-5787 targets the mRNA of [this gene product] [miRTarBase; PMID 33165670]
hsa-miR-630 targets the mRNA of [this gene product] [miRTarBase; PMID 36926413]
hsa-miR-711 targets the mRNA of [this gene product] [miRTarBase; PMID 36114541]
Small molecules without a cited paper, each acts on [this gene product]: 126941 [CancerDrugsDB]
Phosphorylation at Ser790 by PRKD1 [PhosphoSite]
Binding partners, no direction known: EGFR [InnateDB, SPIKE; PMID 17126326]; HSPD1 [AlzPathway, Wang; PMID 19388207]; IRF6 [Cui2007, Wang]; MAL [InnateDB, SPIKE; PMID 22485159, 11544529]; MBL2 [HINT, InnateDB; PMID 19840833, 21383675]; NOX4 [HINT, HPRD, InnateDB, IntAct; PMID 15356101, 17064675]; SFTPA1 [InnateDB, Wang; PMID 16754682]; SIGIRR [HINT, HPRD, InnateDB; PMID 12925853, 15866876]; TLR5 [HPRD, InnateDB; PMID 12794153]; TMED7 [HINT, InnateDB; PMID 14517278, 14519765]; TOLLIP [Cui2007, HINT, HPRD, InnateDB, Macrophage, SPIKE, Wang; PMID 11441107, 11751856, 17635639, 16713569]

Intercellular roles and location: adhesion, cell adhesion, cell surface, extracellular, intracellular, matrix adhesion, plasma membrane, plasma membrane transmembrane, receptor, transmembrane, transmembrane predicted
SIGNOR pathways: Macrophage polarization

Target: TLR4
Identifier: O00206
Protein name: Toll-like receptor 4